Ortholog: Macavirus C-type lectin protein A7
KEGG ortholog K24586
Symbol: A7
